Increase, Ovarian follicle breakdown
Key event 1777, AOP-Wiki

Level of organisation: Organ
Upstream events: Increase, Ovarian somatic cell apoptosis
Downstream events: Decrease, Oogenesis

Part of:
- DNA methyltransferase inhibition leading to population decline (2) (AOP 337, as key event)
- DNA methyltransferase inhibition leading to population decline (4) (AOP 339, as key event)